Reaction: 2-oxoglutarate + O2 + a 3-methyl-branched 2,3,4-saturated fatty acyl-CoA = CO2 + succinate + a 2-hydroxy-3-methyl-branched 2,3,4-saturated fatty acyl-CoA
Not balanced or not checked.
Compounds:
- 2-oxoglutarate (MNXM1368744; chebi:16810), C5H4O5, charge -2, SMILES O=C([O-])CCC(=O)C(=O)[O-]
- O2 (MNXM735438; chebi:15379), O2, charge 0, SMILES O=O
- a 3-methyl-branched 2,3,4-saturated fatty acyl-CoA (MNXM97424; metacycM:3-Methyl-Saturated-Fatty-Acyl-CoA), C26H39N7O17P3S*, charge -4, SMILES [*]CC(C)CC(=O)SCCNC(=O)CCNC(=O)[C@H](O)C(C)(C)COP(=O)([O-])OP(=O)([O-])OC[C@H]1O[C@@H](N2C=NC3=C2N=CN=C3N)[C@H](O)[C@@H]1OP(=O)([O-])[O-]
- CO2 (MNXM13; chebi:16526), CO2, charge 0, SMILES O=C=O
- succinate (MNXM25; chebi:30031), C4H4O4, charge -2, SMILES O=C([O-])CCC(=O)[O-]
- a 2-hydroxy-3-methyl-branched 2,3,4-saturated fatty acyl-CoA (MNXM97423; metacycM:2-OH-3-Methyl-Saturated-Fatty-Acyl-CoA), C26H39N7O18P3S*, charge -4, SMILES [*]CC(C)C(O)C(=O)SCCNC(=O)CCNC(=O)[C@H](O)C(C)(C)COP(=O)([O-])OP(=O)([O-])OC[C@H]1O[C@@H](N2C=NC3=C2N=CN=C3N)[C@H](O)[C@@H]1OP(=O)([O-])[O-]

The same reaction in each source database:
- MetaCyc: a 3-methyl-branched 2,3,4-saturated fatty acyl-CoA + 2-oxoglutarate + dioxygen => a 2-hydroxy-3-methyl-branched 2,3,4-saturated fatty acyl-CoA + succinate + CO2

Names: 3-methyl-branched fatty acyl-CoA 2-hydroxylase
EC numbers: 1.14.11
Source identifiers: MetaCyc RXN66-470
MetaNetX MNXR123741
